Ephrin type-A receptor 2 (gene EPHA2, UniProt P29317, HMDBP01246, locus 1p36); also called Epithelial cell kinase, Tyrosine-protein kinase receptor ECK

Organism: Homo sapiens
Type: enzyme
EC: 2.7.10.1
Location: Membrane; Single-pass type I membrane protein
General function: Involved in ephrin receptor activity
Specific function: Receptor for members of the ephrin-A family. Binds to ephrin-A1, -A3, -A4 and -A5. Plays an important role in angiogenesis and tumor neovascularization. The recruitement of VAV2, VAV3 and PI3-kinase p85 subunit by phosphorylated EPHA2 is critical for EFNA1-induced RAC1 GTPase activation and vascular endothelial cell migration and assembly. Induces apoptosis in a TP53/p53-independent, caspase-8-dependent manner
Domains: SAM_1 (PF00536), Pkinase_Tyr (PF07714), Ephrin_lbd (PF01404), fn3 (PF00041)

Associated metabolites:
Adenosine triphosphate; ADP; Dasatinib (PMID 17139284, 17016423, 20072833)

Gene Ontology:
Component: integral to plasma membrane; cell part; integral to membrane; intrinsic to membrane; membrane part; membrane
Function: catalytic activity; ephrin receptor activity; transmembrane receptor protein tyrosine kinase activity; protein tyrosine kinase activity; protein kinase activity; nucleoside binding; purine nucleoside binding; binding; adenyl nucleotide binding; protein binding; adenyl ribonucleotide binding; atp binding; transferase activity; transferase activity, transferring phosphorus-containing groups; kinase activity
Process: enzyme linked receptor protein signaling pathway; ephrin receptor signaling pathway; transmembrane receptor protein tyrosine kinase signaling pathway; metabolic process; phosphate metabolic process; protein amino acid phosphorylation; phosphorylation; cell surface receptor linked signaling pathway; signaling pathway; signaling; cellular metabolic process; phosphorus metabolic process

References:
PMID 19159218, PMID 15489334, PMID 16710414, PMID 18669648, PMID 18691976, PMID 19369195, PMID 18083107, PMID 15951569, PMID 19534553, PMID 17389395, PMID 17344846, PMID 17192257, PMID 2174105, PMID 17332925, PMID 17135240, PMID 18339848, PMID 18794797, PMID 12467573, PMID 19525919, PMID 19005574, PMID 19306328, PMID 19649315